A compound

[Properties]
- Formula: C40H60
- Exact mass: 540.4695
- Mol weight: 540.90

[Reactions]
- all-trans-Phytofluene + Acceptor <=> this compound + Reduced acceptor (R04787, EC 1.3.5.5, 1.3.99.28)
- this compound + Reduced acceptor + Oxygen <=> all-trans-Neurosporene + 2 H2O + Acceptor (R04798, EC 1.3.5.6, 1.3.99.26)
- this compound + 2 Oxygen + 2 Reduced acceptor <=> Lycopene + 4 H2O + 2 Acceptor (R04799)
- this compound + 2 Acceptor <=> Lycopene + 2 Reduced acceptor (R09659, EC 1.3.99.26)
- 15-cis-Phytoene + 2 Acceptor <=> this compound + 2 Reduced acceptor (R09693, EC 1.3.99.29)

[Pathways]
- Carotenoid biosynthesis (map00906)
- Metabolic pathways (map01100)
- Biosynthesis of secondary metabolites (map01110)

[Modules]
- Lycopene biosynthesis, geranylgeranyl-PP => lycopene (M00097)

[Classification]
- Lipids > PR  Prenol lipids > PR01 Isoprenoids > PR0107 C40 isoprenoids (tetraterpenes)
- Phytochemical compounds > Terpenoids > Carotenoids and apocarotenoids > Carotenoids

This compound is all-trans-zeta-Carotene.
KEGG compound C05430

[Cross-references]
- PubChem: 7794
- LIPIDMAPS: LMPR01070085 LMPR01070256
- KNApSAcK: C00000934
- NIKKAJI: J39.830F
